ARG81 (SGD:S000004565)
GO-CAM causal activity model. Organism: Saccharomyces cerevisiae S288C.

Annotated activities:
- ARG81 acts in regulation of arginine catabolic process [PMID 10688655]
- ARG81 has transcription coregulator activity [PMID 10688655]
- ARG81 has zinc ion binding [PMID 30358795]
Other statements:
- ARG81 (located in nucleus) [PMID 3311884]